Pathway figure: Review on the Molecular Mechanisms of Action of Natural Products in Preventing Bone Diseases
Paper: A Review on the Molecular Mechanisms of Action of Natural Products in Preventing Bone Diseases. Innocent U. Okagu, et al. Int J Mol Sci. 2022 Aug;23(15):8468. PMC9368769, F3
Possible Mus musculus genes, matched automatically to the figure's text: Keap1, oh, 106821731, Cat

Caption: Modulation of bone remodeling by natural products via Keap-1/Nrf2 signaling pathway. Bone loss caused by oxidative stress due to an imbalance in the antioxidant and free radicals in the system can be alleviated by natural products with antioxidant ability. Natural products promote the cytosol-to-nuclear translocation of Nrf2 (when detached from its repressor, Keap-1, during increased ROS generation) to interact with its operator, ARE, to induce the expression of antioxidant enzymes. Increased availability of antioxidant enzyme will hence scavenge the ROS and prevent ROS-mediated bone loss. Abbreviations: GCS—γ-glutamylcysteine synthetase; HO-1—heme oxygenase-1; NQO1—NAD(P)H:quinone reductase; Keap-1—Kelch-like ECH-associated protein 1; Nrf2—nuclear factor E2-related factor 2; ARE—antioxidant response element; GPx—glutathione peroxidase; GST—glutathione-S-transferase; CAT—catalase; DEX—dexamethasone.
